A compound

[Properties]
* Formula: C19H30O2
* Exact mass: 290.2246
* Mol weight: 290.44

[Reactions]
* this compound + NADP+ <=> Testosterone + NADPH + H+ (R02497, EC 1.3.1.22)
* Androstan-3alpha,17beta-diol + NAD+ <=> this compound + NADH + H+ (R04330, EC 1.1.1.239, 1.1.1.357)
* 5alpha-Androstan-3beta,17beta-diol + NADP+ <=> this compound + NADPH + H+ (R04344, EC 1.1.1.210)
* Androstan-3alpha,17beta-diol + NADP+ <=> this compound + NADPH + H+ (R08963, EC 1.1.1.357, 1.1.1.50)
* 5alpha-Androstane-3,17-dione + NADPH + H+ <=> this compound + NADP+ (R13220, EC 1.1.1.51, 1.1.1.64)
* 5alpha-Androstane-3,17-dione + NADH + H+ <=> this compound + NAD+ (R13221, EC 1.1.1.51)

[Pathways]
* Steroid hormone biosynthesis (map00140)
* Metabolic pathways (map01100)
* Pathways in cancer (map05200)
* Prostate cancer (map05215)

[Modules]
* C19-Steroid hormone biosynthesis, pregnenolone => testosterone => this compound (M00976)
* C19-Steroid hormone biosynthesis (androgen backdoor pathway), pregnenolone => androsterone => this compound (M00977)

[Networks]
* Steroid hormone biosynthesis (nt06019)
* Nuclear receptor signaling (cancer) (nt06227)
* Prostate cancer (nt06272)

[Classification]
* Compounds with biological roles > Steroids > 19-Carbon atoms > Androstane derivatives
* Compounds with biological roles > Hormones and transmitters > Steroid hormones > Androgens
* Lipids > ST  Sterol lipids > ST02 Steroids > ST0202 C19 steroids (androgens) and derivatives

This compound is Dihydrotestosterone.
KEGG compound C03917
Also called: 17beta-Hydroxyandrostan-3-one; Androstanolone; 17beta-Hydroxy-5alpha-androstan-3-one

[Comment]
* Same as: D07456

[Cross-references]
* CAS: 521-18-6
* PubChem: 6646
* ChEBI: 16330
* LIPIDMAPS: LMST02020042
* PDB-CCD: DHT[PDBj]
* J-GLOBAL: J39.503J
